# Adenosine triphosphate
Organism: Mus musculus

Receptors in cell-cell communication lists:
Gpr17 (Uracil nucleotide/cysteinyl leukotriene receptor): listed by MEBOCOST; metabolite receptor
Itpr1 (Inositol 1,4,5-trisphosphate-gated calcium channel ITPR1): listed by MEBOCOST; metabolite receptor
P2rx1 (P2X purinoceptor 1): listed by MEBOCOST; metabolite receptor; PMID 24335194
P2rx2 (P2X purinoceptor 2): listed by MEBOCOST; metabolite receptor; PMID 24335194
P2rx3 (P2X purinoceptor 3): listed by MEBOCOST; metabolite receptor; PMID 24335194
P2rx4 (P2X purinoceptor 4): listed by MEBOCOST; metabolite receptor; PMID 24335194
P2rx5 (P2X purinoceptor 5): listed by MEBOCOST; metabolite receptor; PMID 24335194
P2rx6 (P2X purinoceptor 6): listed by MEBOCOST; metabolite receptor; PMID 24335194
P2rx7 (P2X purinoceptor 7): listed by MEBOCOST; metabolite receptor; PMID 24335194
P2ry1 (P2Y purinoceptor 1): listed by MEBOCOST; metabolite receptor; PMID 24335194
P2ry12 (P2Y purinoceptor 12): listed by MEBOCOST; metabolite receptor; PMID 24335194
P2ry13 (P2Y purinoceptor 13): listed by MEBOCOST; metabolite receptor; PMID 24335194
P2ry2 (P2Y purinoceptor 2): listed by MEBOCOST; metabolite receptor; PMID 24335194
P2ry4 (P2Y purinoceptor 4): listed by MEBOCOST; metabolite receptor; PMID 24335194
P2ry6 (P2Y purinoceptor 6): listed by MEBOCOST; metabolite receptor; PMID 24335194
Ryr1 (Ryanodine receptor 1): listed by MEBOCOST; metabolite receptor
Ryr2 (Ryanodine receptor 2): listed by MEBOCOST; metabolite receptor
Ryr3 (Ryanodine receptor 3): listed by MEBOCOST; metabolite receptor
Trpm4 (Transient receptor potential cation channel subfamily M member 4): listed by MEBOCOST; metabolite receptor; channel